Compound: Trichomycin
KEGG compound C13789
Also called: Hachimycin

Properties:
  Formula: C58H82N2O17(R1)(R2)

Comment:
  Generic compound
  Trichomycin A (R1 = H, R2 = OH)
  Trichomycin B (R1 = OH, R2 = H)
  Same as: D02143

Cross-references:
  CAS: 1394-02-1
  PubChem: 854034
  ChEBI: 35022
  NIKKAJI: J147.072H
